acetyl-CoA biosynthesis III (from citrate)

Organism: Arabidopsis thaliana
Source: AraCyc 15.0

Steps:
1. citrate + coenzyme A + ATP => oxaloacetate + acetyl-CoA + phosphate + ADP (EC 2.3.3.8; ATP-CITRATE-PRO-S--LYASE-RXN)
   enzyme: ATP citrate synthase, encoded by ACLA-2 (AT1G60810.1), ACLB-2 (AT5G49460.1); evidence: computational
   enzyme: ATP-citrate lyase, encoded by ACLA-3 (AT1G09430.1), ACLB-1 (AT3G06650.1); evidence: computational, PMID 12376641
   enzyme: ATP-citrate lyase, encoded by ACLA-1 (AT1G10670.3) + ACLB-2 (AT5G49460.1); evidence: experimental, PMID 12376641

Genes (5): ACLA-2, ACLB-2, ACLA-3, ACLA-1, ACLB-1

Identifier: PWY-5172
Pathway class: Acetyl-CoA Biosynthesis
Linked pathways: acetyl-CoA -> mevalonate pathway I -> flavonoid biosynthesis -> cuticular wax biosynthesis -> very long chain fatty acid biosynthesis I
Expected taxonomic range: Magnoliophyta
Evidence: experimental
References: PMID 12631264, 11171137, 12376641

Summary:
Acetyl-CoA is a central metabolite that plays important roles in many aspects of metabolism. In plants, like in animals, mitochondrial acetyl-CoA feeds into the TCA cycle for the generation of energy and reducing power. In the plastid, acetyl-CoA serves as a substrate for de novo fatty acid biosynthesis. In the plant cell cytosol, acetyl-CoA, its derivative malonyl-CoA to be precise, is a precursor for the synthesis of very long chain fatty acids and many secondary metabolites including flavonoids and terpenoids. The distinct pools of acetyl-CoA are generated via different biosynthetic routes in plants. The mitochondrial and plastid acetyl-CoA pools are derived from pyruvate by pyruvate dehydrogenase complex (see pathway pyruvate decarboxylation to acetyl CoA), whereas, the cytosolic pool is derived from citrate and ATP, catalyzed by ATP-citrate lyase. 

Besides plants, the pathway for acetyl-CoA biosynthesis from cirate, illustrated here, also occurs in vertebrates. In vertebrates, de novo fatty acid biosynthesis and cholesterol genesis are cytosolic processes. The acetyl-CoA synthesized from citrate in the cytosol feeds into these processes.
